EC 3.4.13.12: Met-Xaa dipeptidase

Other names: dipeptidase M; methionyl dipeptidase; Met-X dipeptidase
Class: Hydrolases (EC 3.-.-.-) > Acting on peptide bonds (peptidases) (EC 3.4.-.-) > Dipeptidases (EC 3.4.13.-)
Reaction catalysed:
- Hydrolysis of Met-|-Xaa dipeptides
Comments:
- Escherichia coli enzyme with thiol dependence.
